Reaction: H2O + p-Nitrophenyl-alpha-sulfoquinovoside <-> p-Nitrophenol + 6-Sulfo-D-quinovose (SABIO-RK)

Escherichia coli: sulfoquinovosidase (EC 3.2.1.199).
  - H2O + p-Nitrophenyl-alpha-sulfoquinovoside => p-Nitrophenol + 6-Sulfo-D-quinovose; rate law Michaelis-Menten; recombinant; pH 7.2, 23 °C; concentration(p-Nitrophenyl-alpha-sulfoquinovoside) 4e-07 to 0.01 M, kcat/Km(p-Nitrophenyl-alpha-sulfoquinovoside) 6.4e+04 ± 1e+04 M^-1 s^-1, kcat 14.3 ± 0.4 s^-1, concentration(unknown compound) 1.36e-08 M, Km(p-Nitrophenyl-alpha-sulfoquinovoside) 0.00022 ± 3e-05 M